MNXR183698: reaction in the MetaNetX namespace

Reaction: (2R)-2-(Palmitoyloxy)-3-(phosphonooxy)propyl stearate (MNXM66630) + ACP (MNXM740696) = O-(S-hexadecanoylpantetheine-4'-phosphoryl)-L-serine residue (MNXM728537) + 1-octadecanoyl-sn-glycero-3-phosphate (MNXM734212)
Not balanced or not checked.
Compounds:
- (2R)-2-(Palmitoyloxy)-3-(phosphonooxy)propyl stearate (MNXM66630; chebi:176708), C37H73O8P, charge 0, SMILES CCCCCCCCCCCCCCCCCC(=O)OC[C@H](COP(=O)(O)O)OC(=O)CCCCCCCCCCCCCCC
- ACP (MNXM740696; seedM:cpd11493)
- O-(S-hexadecanoylpantetheine-4'-phosphoryl)-L-serine residue (MNXM728537; chebi:78483), C30H55N3O9PS*2, charge -1, SMILES [*]N[C@@H](COP(=O)([O-])OCC(C)(C)[C@@H](O)C(=O)NCCC(=O)NCCSC(=O)CCCCCCCCCCCCCCC)C([*])=O
- 1-octadecanoyl-sn-glycero-3-phosphate (MNXM734212; chebi:74565), C21H41O7P, charge -2, SMILES CCCCCCCCCCCCCCCCCC(=O)OC[C@@H](O)COP(=O)([O-])[O-]

The same reaction in each source database:
- ModelSEED rxn40835: H+ + Palmitoyl-ACP + 1-octadecanoyl-sn-glycerol 3-phosphate = ACP + 1-stearoyl-2-palmitoyl-sn-glycerol 3-phosphate
